# C7-cyclitol 7-kinase
KEGG ortholog K20433
Symbol: valC
EC: 2.7.1.214

[Reactions catalysed]
Valienone + ATP <=> Valienone 7-phosphate + ADP (R11234)

[Pathways]
Acarbose and validamycin biosynthesis (map00525)
Metabolic pathways (map01100)
Biosynthesis of secondary metabolites (map01110)

[Modules]
Validamycin A biosynthesis, sedoheptulopyranose-7P => validamycin A (M00815)

[Functional classification]
Enzymes > 2. Transferases > 2.7  Transferring phosphorus-containing groups > 2.7.1  Phosphotransferases with an alcohol group as acceptor > 2.7.1.214  C7-cyclitol 7-kinase

[Cross-references]
COG: COG1940

[References]
Minagawa K et al. ValC, a new type of C7-Cyclitol kinase involved in the biosynthesis of the antifungal agent validamycin A. Chembiochem 8:632-41 (2007) doi:10.1002/cbic.200600528
